Decreased DNA methylation of FAM50B/PTCHD3 leading to IQ loss of children via PI3K-Akt pathway
Adverse outcome pathway 569, AOP-Wiki. Short name: DNA methylation of FAM50B/PTCHD3 and IQ loss of children

Abstract:
Intelligence quotient (IQ) test scores are important endpoints for international agencies interested in protecting the brain health from heavy metal exposure. However, IQ test has been hampered by a lack of efficient tools. At present, IQ test is mainly relied on Wechsler Intelligence Assessment Scale, this method consumes a lot of manpower and material resources, and cannot achieve high throughput assessment. The motivation for developing this adverse outcome pathway (AOP) was to provide new method for IQ assessment by DNA methylation in a high throughput way. In this AOP, the decreased DNA methylation of FAM50B and PTCHD3 induced by heavy metal exposure (such as lead, arsenic, and so on) is the molecular initiating event (MIE) of this AOP. Decreased DNA methylation of FAM50B/PTCHD3 leads to the elevated gene expression of FAM50B/PTCHD3, which is one of the key events (KE) of molecular level. This KE leads to the inhibition of PI3K-Akt pathway, which is another KE of molecular level, leading to increased celluar ROS and cell death (two KEs of cell level). These KEs finally result in the IQ loss of children (the adverse outcome of individual level).

Events in order:
1. Molecular initiating event: Decreased DNA methylation of FAM50B/PTCHD3 [molecular level]
2. Key event: Elevated gene expression of FAM50B/PTCHD3 [molecular level]
3. Key event: Inhibition of PI3K-Akt pathway [molecular level]
4. Key event: Increase, Reactive oxygen species [cellular level]
5. Key event: Increase, CNS Neural cell death [cellular level]
6. Adverse outcome: decreased, Intellectual Quotient [population level]

Causal links:
- Decreased DNA methylation of FAM50B/PTCHD3 leads to Elevated gene expression of FAM50B/PTCHD3 (adjacent, evidence moderate, quantitative understanding moderate)
- Elevated gene expression of FAM50B/PTCHD3 leads to Inhibition of PI3K-Akt pathway (adjacent, evidence moderate, quantitative understanding low)
- Inhibition of PI3K-Akt pathway leads to Increase, Reactive oxygen species (adjacent, evidence moderate, quantitative understanding low)
- Increase, Reactive oxygen species leads to Increase, CNS Neural cell death (adjacent, evidence high, quantitative understanding low)
- Increase, CNS Neural cell death leads to decreased, Intellectual Quotient (adjacent, evidence moderate, quantitative understanding low)
- Decreased DNA methylation of FAM50B/PTCHD3 leads to decreased, Intellectual Quotient (non-adjacent, evidence high, quantitative understanding high)

Background:
Although global lead exposure has significantly declined since the phase-out of leaded gasoline, it remains a pervasive issue, particularly in low- and middle-income countries (Larsen et al., 2023; Li et al., 2014). A report by The Lancet points out that there are still 815 million (One third of global children) children worldwide with blood lead concentrations exceeding 50 μg/L (Burki et al., 2020). DNA methylation is an important bridge to link environmental pollutants and adverse outcomes. FAM50B has relatively high expression in human brain (https://tissues.jensenlab.org). We screened two genes (FAM50B and PTCHD3) that mediated lead exposure and children's IQ and neurodevelopment through multiple epidemiological studies, and FAM50B/PTCHD3 methylation had good quantitative relationships with chidren's IQ and neurodevelopment (Wan et al., 2021; 2024). The identified FAM50B/PTCHD3 DNA methylation biomarkers could aid in developing early diagnostic tools and targeted treatments for neurodevelopmental disorders, as well as in quantitative environmental health risk assessments for heavy metals.

Development strategy:
In this study, the concentrations of blood heavy metals such as lead was detected by ICP-MS. Children's IQ was tested by Wechsler and Raven Intelligence Test. Blood DNA was purified to detect genome DNA methylation and screen differentially methylated regions (DMRs). The gene expression of FAM50B/PTCHD3 was determined by RT-PCR. The protein expression of PI3K-Akt pathway was assessed by western-blotting. In addition, cell ROS and apoptosis were detected by flow cytometry. The quantitative relationships between FAM50B/PTCHD3 methylation and children's IQ was constructed by machine learning.

Regulatory relevance (decreased, Intellectual Quotient):
The regulatory significance of IQ loss lies in its potential long-term impacts on societal outcomes, such as educational attainment, workforce productivity, and overall economic development. The loss of IQ points, especially in children, can lead to reduced cognitive abilities and lower lifetime earnings. Consequently, the implementation of regulations to limit exposure to harmful substances is crucial for protecting future generations and ensuring societal well-being.

Known modulating factors:
Modulating Factor (MF) | Influence or Outcome | KER(s) involved
| |

References:
Larsen, B.; Sánchez-Triana, E. Global health burden and cost of lead exposure in children and adults: a health impact and economic modelling analysis. Lancet Planet Health 2023, 7 (10), e831-e840.
Li, M. M.; Cao, J.; Xu, J.; Cai, S. Z.; Shen, X. M.; Yan, C. H. The national trend of blood lead levels among Chinese children aged 0-18 years old, 1990-2012. Environ Int 2014, 71, 109-117.
Wan, C.; Ma, H.; Liu, J.; Liu, F.; Liu, J.; Dong, G.; Zeng, X.; Li, D.; Yu, Z.; Wang, X.; et al. Quantitative relationships of FAM50B and PTCHD3 methylation with reduced intelligence quotients in school aged children exposed to lead: Evidence from epidemiological and in vitro studies. Sci Total Environ 2024, 907, 167976.
Wan, C.; Pan, S.; Lin, L.; Li, J.; Dong, G.; Jones, K. C.; Liu, F.; Li, D.; Liu, J.; Yu, Z.; et al. DNA Methylation Biomarkers of IQ Reduction are Associated with Long-term Lead Exposure in School Aged Children in Southern China. Environ. Sci. Technol. 2021, 55 (1), 412-422.